Organism: Homo sapiens
Source: DisGeNet, disease

Members (7):
APOL2, CALM1, CALM2, CAMK2B, FDFT1, GCC1, SCARB1

Category: Phencyclidine Abuse